Organism: Homo sapiens
Source: OmniPath curated lncRNA targets

Targets, direction not stated (1):
- SCTR (secretin receptor): ncRDeathDB; PMID 25377354

lncRNA: Gas5 (growth arrest specific 5)
